Reaction: (R)-(+)-citronellol (MNXM1370708) + NADP(+) (MNXM5) = NADPH (MNXM738702) + Phellandral (MNXM74856)
Not balanced or not checked.

The same reaction in each source database:
- ModelSEED: NADP + beta-Citronellol = NADPH + 3 H+ + 4-isopropylcyclohexenecarbaldehyde

Names: alcohol dehydrogenase [NAD(P)+]; ALCOHOL-DEHYDROGENASE-NADP+-RXN.c.metaexp.CPD-12467_CPD-12877_NADP_NADPH; alcohol dehydrogenase [NAD(P)]; alcohol:NAD(P)+ oxidoreductase; aldehyde reductase (NADPH/NADH); retinal reductase; alcohol dehydrogenase [NAD(P)(+)]
EC numbers: 1.1.1.71 (alcohol dehydrogenase [NAD(P)(+)])
Source identifiers: ModelSEED rxn35866
MetaNetX MNXR181202
